A KEGG ortholog group

Functional classification
- KEGG Orthology (KO) > Not Included in Pathway or Brite > Unclassified: signaling and cellular processes > Signaling proteins

This ortholog is A-kinase anchor protein 6.
KEGG ortholog K16523
Symbol: AKAP6

Genes in model organisms
- Homo sapiens (human): AKAP6
- Mus musculus (house mouse): Akap6
- Rattus norvegicus (rat): Akap6
- Danio rerio (zebrafish): akap6

Cross-references
- GO: 0034237

References
- Kapiloff MS et al. mAKAP: an A-kinase anchoring protein targeted to the nuclear membrane of differentiated myocytes. J Cell Sci 112 ( Pt 16):2725-36 (1999)
